Equation: a 12-hydroxyjasmonate + 3'-phosphoadenylyl sulfate = a 12-sulfojasmonate + adenosine 3',5'-bisphosphate + H(+)
Left side:
- a 12-hydroxyjasmonate [12-hydroxyjasmonates]: CHEBI:136810; formula C12H17O4, charge -1; SMILES O=C([O-])CC1CCC(=O)C1C/C=C\CCO
- 3'-phosphoadenylyl sulfate [3'-phosphonato-5'-adenylyl sulfate(4−)]: CHEBI:58339; formula C10H11N5O13P2S, charge -4; SMILES Nc1ncnc2c1ncn2[C@@H]1O[C@H](COP(=O)([O-])OS(=O)(=O)[O-])[C@@H](OP(=O)([O-])[O-])[C@H]1O
Right side:
- a 12-sulfojasmonate [12-sulfojasmonate]: CHEBI:136811; formula C12H16O7S, charge -2; SMILES O=C([O-])CC1CCC(=O)C1C/C=C\CCOS(=O)(=O)[O-]
- adenosine 3',5'-bisphosphate [adenosine 3',5'-bismonophosphate(4−)]: CHEBI:58343; formula C10H11N5O10P2, charge -4; SMILES Nc1ncnc2c1ncn2[C@@H]1O[C@H](COP(=O)([O-])[O-])[C@@H](OP(=O)([O-])[O-])[C@H]1O
- H(+) [hydron]: CHEBI:15378; formula H, charge 1; SMILES [H+]
Reaction SMILES (left to right): O=C([O-])CC1CCC(=O)C1C/C=C\CCO.NC1=NC=NC2=C1N=CN2[C@@H]1O[C@H](COP(=O)([O-])OS(=O)(=O)[O-])[C@@H](OP(=O)([O-])[O-])[C@H]1O>>O=C([O-])CC1CCC(=O)C1C/C=C\CCOS(=O)(=O)[O-].NC1=NC=NC2=C1N=CN2[C@@H]1O[C@H](COP(=O)([O-])[O-])[C@@H](OP(=O)([O-])[O-])[C@H]1O.[H+]
Status: approved, chemically balanced.

Enzymes curated in Swiss-Prot (1 proteins, 1 organisms):
- Arabidopsis thaliana (Mouse-ear cress): SOT15 (Q8L5A7; experimental; PMID:12637544)

Literature: PMID:12637544

Enzyme classification: EC 2.8.2.39, hydroxyjasmonate sulfotransferase
Gene Ontology function: GO:0080131 hydroxyjasmonate sulfotransferase activity
Cross-references: MetaCyc RXN-10451
Rhea entry RHEA:52728.
